# Methionine synthase (metH, PA1843); also called 5-methyltetrahydrofolate--homocysteine methyltransferase, Methionine synthase, vitamin-B12-dependent, MS

Organism: Pseudomonas aeruginosa PAO1
General function: Involved in methionine synthase activity
Specific function: Catalyzes the transfer of a methyl group from methyl- cobalamin to homocysteine, yielding enzyme-bound cob(I)alamin and methionine. Subsequently, remethylates the cofactor using methyltetrahydrofolate

## Reactions
5-Methyltetrahydrofolic acid + Homocysteine => Tetrahydrofolic acid + L-Methionine

## Metabolites
N5-methyl--tetrahydropteroyl tri-L-glutamate; 5-Methyltetrahydrofolic acid; 5-Methyltetrahydropteroyltri-L-glutamic acid; Homocysteine; Hydrogen ion; L-Homocysteine; L-Methionine; N5-methyl--tetrahydropteroyl tri-L-glutamate; Selenohomocysteine; Tetrahydrofolic acid; tetrahydropteroyltri-L-glutamate; Tetrahydropteroyltri-L-glutamic acid

## Gene Ontology
Component: cell part; intracellular
Function: binding; catalytic activity; cation binding; cobalamin binding; homocysteine S-methyltransferase activity; ion binding; metal ion binding; methionine synthase activity; methyltransferase activity; S-methyltransferase activity; transferase activity; transferase activity, transferring one-carbon groups; transition metal ion binding; vitamin binding; zinc ion binding
Process: cellular amino acid and derivative metabolic process; cellular amino acid metabolic process; cellular aromatic compound metabolic process; cellular metabolic process; metabolic process; methionine biosynthetic process; pteridine and derivative metabolic process; sulfur amino acid biosynthetic process; sulfur amino acid metabolic process